Organism: Homo sapiens

Receptors in cell-cell communication lists:
1. ILDR1 (Immunoglobulin-like domain-containing receptor 1): listed by Cellinker (via LIANA)

Ligand: IGDCC3
Protein name: Immunoglobulin superfamily DCC subclass member 3